MiRNA biogenesis, function in cytoplasm and nucleus-cytoplasm transport
Nuclear functions of mammalian MicroRNAs in gene regulation, immunity and cancer. Hongyu Liu, et al. Mol Cancer. 2018;17:64. PMC5822656, Fig. 1

MiRNA biogenesis, function in cytoplasm and nucleus-cytoplasm transport. The biogenesis of miRNA takes several steps. First, pri-miRNA is transcribed via RNA pol II and then cleaved into pre-miRNA by Drosha with DGCR8. Guided by Exportin 5, pre-miRNA is exported to the cytoplasm, where Dicer cuts the stem-loop structure into a double-stranded RNA. The double-stranded RNA formed is then loaded onto Ago 2. One is the mature miRNA, also known as the guide strand. The other is the passenger RNA, which is quickly degraded. Mature miRNA functions both in the cytoplasm and in the nucleus. Core RISC, the major cellular post-transcriptional silencing machinery, is composed of miRNA, Ago 2 and trinucleotide repeat containing 6 (TNRC6). MiRNA recognizes and binds the miRNA response element (MRE) on the mRNA. In the cytoplasm, there are three pathways for miRNAs to exert post-transcriptional silencing: 1) Ago2 recruits TNRC6, which then recruits CCR4-NOT deadenylase complex. This complex leads to deadenylation and degradation of mRNA. 2) TNRC6 recruits Dcp 1/2 decapping complex which cleaves 5′ cap of mRNA and reduces mRNA stability. 3) With binding of Ago 2, mRNA is rendered inaccessible for ribosome attachment and function, which inhibits the translation process. Meanwhile, Ago 2 with mature miRNA is imported into the nucleus via Importin 8 and TNRC6 via Importin β. In the nucleus, RISC is assembled and functions in the transcriptional or post-transcriptional pathway. The nuclear RISC can be transported into cytoplasm via Exportin1 (also referred to as XPO1 or chromosomal region maintenance 1 (CRM1)), which makes transport between the cytoplasm and the nucleus bidirectional. RNAP II, RNA polymerase II; TGS, transcriptional gene silencing; TGA, transcriptional gene activation; PTGS, post-transcriptional gene silencing; Ago2, Argonaute 2; TNRC6, trinucleotide repeat containing 6; TRBP, TAR RNA binding protein; MRE, microRNA response element

Text mining of the figure suggests these Homo sapiens genes: AGO2, DROSHA, DGCR8, DCP2
